# DIPA-MCRS1 complex

Organism: Homo sapiens
Source: CORUM
Purification: coimmunoprecipitation
Reference: PMID 17014843

Subunits (2):
- MCRS1 (microspherule protein 1): Microspherule protein 1
- CCDC85B (coiled-coil domain containing 85B): Coiled-coil domain-containing protein 85B

Functions: chromosome; negative regulation of DNA-templated transcription
